Enzyme: MAPK10
Organism: Homo sapiens
Modification: phosphorylation
Protein name: Mitogen-activated protein kinase 10

Substrates and sites (the sources may list a subunit or partner of the modifying enzyme):
- APLP2: Thr736 [HPRD, PhosphoSite, phosphoELM]
- APP: Thr668 [PhosphoSite]; Thr743 [HPRD, KEA, PhosphoSite, REACH, RLIMS-P, SIGNOR, Sparser, dbPTM, phosphoELM; PMID 10936190, 15178331, 8764598, 12860412, 15917097, 15936948, 19090995, 19455415, 22112898, 22958823, 24610780, 27012953, 27713242, 28008944, 30881282, 32121304, 34814918, 11877420, 8131745]
- ATN1: Ser739 [HPRD, KEA, PhosphoSite, SIGNOR, phosphoELM; PMID 12812981, 15302935]
- BCL2: Thr69 [HPRD, PhosphoSite, phosphoELM]; Ser70 [HPRD, PhosphoSite, phosphoELM]; Ser87 [HPRD, KEA, PhosphoSite, phosphoELM; PMID 17570479]
- BCL2L11: Ser55 [KEA; PMID 12818176]; Thr56 [KEA; PMID 12591950]; Ser58 [KEA, phosphoELM; PMID 12591950]; Ser59 [HPRD, KEA, NCI-PID, PhosphoSite, SIGNOR; PMID 12818176, 15470142]; Ser69 [HPRD, KEA, NCI-PID, PhosphoSite, SIGNOR, phosphoELM; PMID 12818176, 14555991, 15486195, 15470142]; Ser73 [KEA; PMID 12818176]; Ser77 [HPRD, KEA, PhosphoSite, SIGNOR, phosphoELM; PMID 12818176, 18691976]; Ser104 [HPRD, KEA, PhosphoSite, phosphoELM; PMID 12591950]; Thr116 [HPRD, KEA, PhosphoSite, SIGNOR, phosphoELM; PMID 12591950, 18498746]; Ser118 [HPRD, KEA, PhosphoSite, phosphoELM; PMID 12591950]
- BID: Thr59 [PhosphoSite]
- CCNB1: Ser126 [HPRD, PhosphoSite, phosphoELM]; Ser128 [HPRD, PhosphoSite, phosphoELM]
- CDC25C: Ser168 [SIGNOR; PMID 20220133]
- CDKN1A: Thr57 [HPRD, PhosphoSite, phosphoELM]; Ser98 [PhosphoSite]; Ser130 [HPRD, PhosphoSite, phosphoELM]
- CEBPB: Thr235 [HPRD, PhosphoSite, phosphoELM]
- CEBPE: Thr74 [PhosphoSite, phosphoELM]
- ELK3: Ser357 [HPRD, KEA, phosphoELM; PMID 11042694]
- ESR1: Ser118 [HPRD, PhosphoSite, phosphoELM]; Thr311 [HPRD, PhosphoSite, phosphoELM]
- ETS1: Thr82 [HPRD, PhosphoSite, phosphoELM]
- FOS: Ser374 [HPRD, PhosphoSite, phosphoELM]
- GRK2: Ser670 [HPRD, PhosphoSite, phosphoELM]
- H3C3: Ser29 [HPRD, phosphoELM]
- HNRNPK: Ser216 [HPRD, KEA, PhosphoNetworks, PhosphoSite, SIGNOR, phosphoELM; PMID 16964243, 17322306, 17924679, 18212344, 18452278, 18669648, 18691976, 18767875, 19413330, 19415658, 19651622, 19664994, 19664995, 20068231, 20230923, 11259409, 17081983]; Ser284 [HPRD, KEA, PhosphoNetworks, PhosphoSite, SIGNOR, phosphoELM; PMID 15302935, 16964243, 17287340, 18452278, 18691976, 18767875, 19413330, 19415658, 19651622, 19664994, 19664995, 20068231, 20166139, 10329716, 11231586, 11259409, 16083285, 17081983]; Ser353 [BEL-Large-Corpus, HPRD, KEA, PhosphoNetworks, PhosphoSite, SIGNOR, phosphoELM; PMID 11231586, 11259409, 15212693]
- HSF1: Ser307 [HPRD, PhosphoSite, phosphoELM]; Ser363 [HPRD, KEA, PhosphoSite, phosphoELM; PMID 10747973, 17081983]
- JUN: Ser63 [NCI-PID, REACH, Reactome, SIGNOR, Sparser; PMID 11562357, 14523011, 16076903, 17143273, 20395206, 21757544, 34408980]; Ser73 [NCI-PID, REACH, Reactome, SIGNOR, Sparser; PMID 11562357, 14523011, 16076903, 17143273, 20395206, 21757544]
- KIF5C: Ser176 [REACH, SIGNOR; PMID 19525941, 24953741, 26794516]
- LCK: Ser59 [HPRD, PhosphoSite, phosphoELM]
- LIFR: Ser1044 [HPRD, KEA, PhosphoSite, phosphoELM; PMID 17570479]
- MAPK6: Ser189 [HPRD, PhosphoSite, phosphoELM]
- MAPK8IP1: Ser15 [HPRD, KEA, PhosphoSite, phosphoELM; PMID 12756254]; Ser29 [HPRD, KEA, PhosphoSite, phosphoELM; PMID 12756254]; Thr103 [KEA; PMID 12756254, 15911620]; Ser197 [HPRD, KEA, PhosphoSite, phosphoELM; PMID 12756254]; Thr205 [HPRD, KEA, PhosphoSite, phosphoELM; PMID 12756254]; Thr284 [HPRD, KEA, PhosphoSite, phosphoELM; PMID 12756254]; Ser341 [HPRD, KEA, PhosphoSite, phosphoELM; PMID 12756254]; Ser421 [HPRD, KEA, PhosphoSite, phosphoELM; PMID 12756254]
- MAPK8IP3: Thr265 [HPRD, KEA, SIGNOR; PMID 10523642, 15767678]; Thr275 [HPRD, KEA, SIGNOR; PMID 10523642, 15767678]; Thr286 [HPRD, KEA, SIGNOR; PMID 10523642, 15767678]
- MAPKAPK2: Thr25 [HPRD, PhosphoSite, phosphoELM]; Thr222 [HPRD, KEA, PhosphoSite, phosphoELM; PMID 17570479]; Ser272 [HPRD, PhosphoSite, phosphoELM]; Thr334 [HPRD, PhosphoSite, phosphoELM]
- MEF2C: Ser397 [HPRD, phosphoELM]
- MYB: Ser653 [HPRD, PhosphoSite, phosphoELM]
- MYC: Thr58 [PhosphoSite]; Ser62 [PhosphoSite]; Ser71 [PhosphoSite]
- MYLK: Ser16 [phosphoELM]
- NFATC1: Ser159 [PhosphoSite]; Ser172 [PhosphoSite, SIGNOR; PMID 10652349]
- NR3C1: Ser226 [HPRD, KEA, NCI-PID, PhosphoSite, phosphoELM; PMID 12351702, 9199329, 18337589, 9482836]
- OSBP2: Ser762 [PhosphoSite]; Ser763 [PhosphoSite]; Ser766 [PhosphoSite]; Ser768 [PhosphoSite]
- PLA2G4A: Ser505 [HPRD, PhosphoSite, phosphoELM]
- PPARA: Ser12 [HPRD, PhosphoSite, phosphoELM]; Ser21 [HPRD, PhosphoSite, phosphoELM]
- PPM1J: Ser93 [SIGNOR; PMID 18553930]
- RCAN1: Ser167 [HPRD, PhosphoSite, phosphoELM]
- RPS6KA1: Thr368 [HPRD, PhosphoSite, phosphoELM]; Ser372 [HPRD, PhosphoSite, phosphoELM]
- RXRA: Thr82 [HPRD, KEA, PhosphoSite, phosphoELM; PMID 17570479]; Ser260 [HPRD, PhosphoSite, phosphoELM]
- SFN: Ser186 [SIGNOR; PMID 15071501]
- SNTA1: Ser193 [HPRD, KEA, PhosphoSite, phosphoELM; PMID 17570479]; Ser201 [HPRD, PhosphoSite, phosphoELM]
- STMN1: Ser25 [HPRD, PhosphoSite, phosphoELM]; Ser38 [HPRD, PhosphoSite, SIGNOR, phosphoELM; PMID 20630875]
- STMN2: Ser62 [HPRD, PhosphoSite, SIGNOR, phosphoELM; PMID 11718727]; Ser73 [HPRD, PhosphoSite, SIGNOR, phosphoELM; PMID 11718727]
- TCF3: Thr355 [HPRD, PhosphoSite, phosphoELM]
- TP53: Thr55 [HPRD, PhosphoSite, phosphoELM]
- YWHAZ: Ser184 [SIGNOR; PMID 15071501]